radarin A biosynthetic gene cluster (FunBGCs FBGC00789)

Organism: Aspergillus sulphureus CBS 550.65

Genes, in cluster order
- radX (Aspsul1_011758; Aspsul1:CDS_13782): cytochrome P450 monooxygenase RadX
- radM (Aspsul1_011759; Aspsul1:CDS_13783): FAD-dependent monooxygenase RadM
- radB (Aspsul1_011760; Aspsul1:CDS_13784): terpene cyclase RadB

References: PMID 40094427